A biochemical reaction

[Equation]
Lacto-N-biose + Orthophosphate <=> alpha-D-Galactose 1-phosphate + N-Acetyl-D-glucosamine

[Compounds]
Orthophosphate (C00009, H3PO4)
N-Acetyl-D-glucosamine (C00140, C8H15NO6)
alpha-D-Galactose 1-phosphate (C00446, C6H13O9P)

The reaction described above: beta-D-galactopyranosyl-(1->3)-N-acetyl-D-hexosamine:phosphate galactosyltransferase
KEGG reaction R06057

[Enzymes]
1,3-beta-galactosyl-N-acetylhexosamine phosphorylase (EC 2.4.1.211)

[Comment]
Same as: R05326
